Terpenoid metabolism in engineered tobacco trichomes for triterpene production in the cytosol
Plant Glandular Trichomes: Natural Cell Factories of High Biotechnological Interest. Alexandre Huchelmann, et al. Plant Physiol. 2017 Sep;175(1):6-22. PMC5580781, F4

Terpenoid metabolism in engineered tobacco trichomes for triterpene production in the cytosol. The gray pathway represents the normal biosynthetic route for triterpenes and sterols. The enzymes are targeted to the cytosol to enhance the cross talk and sink the plastids from its precursors. Overexpressed enzymes are denoted in dark blue. New products deriving from the engineering metabolism are denoted in light blue. CYP450, Cytochrome P450; FDS, farnesyl diphosphate synthase; FPP, farnesyl diphosphate; GGPP, geranylgeranyl diphosphate; GPP, geranyl diphosphate; OSC, 2,3-oxidosqualene cyclase; SQE, squalene epoxidase; SQS, squalene synthase.
